Organism: Homo sapiens

Regulation collected from pathway and interaction resources:
AR (Androgen receptor) regulates transcription of [this gene product] [HTRIdb; PMID 20610535]
FOXP3 (Forkhead box protein P3) regulates transcription of [this gene product] [HTRIdb; PMID 20554955]
hsa-miR-23a-3p targets the mRNA of [this gene product] [miRTarBase; PMID 37372085]

Intercellular roles and location: intracellular

Target: RGPD1
Identifier: P0DJD0
Protein name: RANBP2-like and GRIP domain-containing protein 1